Organism: Homo sapiens
Source: DisGeNet, disease

Members (11):
- DMRT3, GATA4, MAP3K1, NR0B1, NR5A1, SOX9, SRY, VAMP7, WT1, WWOX, ZFPM2

Category: 46,XY partial gonadal dysgenesis